Organism: Homo sapiens
Source: HPA subcellular, additional location

Members (7):
1. C11orf68, ERGIC2, IKBIP, INO80E, MYO10, PHIP, SUZ12

Category: Nucleoli rim